Organism: Escherichia coli K-12 MG1655
Source: RegulonDB 14.5
Location: 612737-619387, forward strand
Promoter sequences: the transcription start is the capital letter

Genes in order:
1. fes (b0585): ferric enterobactin esterase
2. ybdZ (b4511): enterobactin biosynthesis protein YbdZ
3. entF (b0586): apo-serine activating enzyme
4. fepE (b0587): polysaccharide co-polymerase family protein FepE

Transcription units:
- fes, ybdZ, entF, fepE, from promoter fesp (sigma70), start -50 from fes, sequence cttcccacggcgcgccattacgctattgcaaatgcaaatagttatcaataatattatcaaTatatttctgcaatcaatgaa; activated by FNR, H-NS; repressed by [2Fe-2S] cluster. Unrated evidence, PMID 8021177, 31964733.

Operon: fes-ybdZ-entF-fepE
